# Putative Holliday junction resolvase (yqgF, b2949, UniProt P0A8I1)

Organism: Escherichia coli K-12 MG1655
EC: 3.1.-.-, 3.6.4.-
General function: transcription antitermination
Specific function: Could be a nuclease that resolves Holliday junction intermediates in genetic recombination.

## Gene Ontology
Function: cytoplasm; DNA recombination; DNA repair; nuclease activity; nucleic acid binding; transcription antitermination